GGCX (gamma-glutamyl carboxylase)
Homo sapiens, CollecTRI2

Regulator class: other regulator or complex
Content: signed links from curated resources and from text mining of abstracts (ExTRI2); counts in brackets are statements of an increase or a decrease

Activated targets (4):
- RUNX2 (RUNX family transcription factor 2): SIGNOR (2 up, 0 down); PMID 31539109
- SMAD2 (SMAD family member 2): SIGNOR (2 up, 0 down); PMID 31539109
- SMAD7 (SMAD family member 7): SIGNOR (2 up, 0 down); PMID 31539109
- TGFB1 (transforming growth factor beta 1): SIGNOR (2 up, 0 down); PMID 31539109
